azetidine-2,4-dicarboxylic acid
Rattus norvegicus, Comparative Toxicogenomics Database, MeSH C083095

Azetidine-2,4-dicarboxylic acid results in increased phosphorylation of protein:
- Map2 (PMID 15893642)

Interactions in context:
- [azetidine-2,4-dicarboxylic acid results in increased activity of GRM5 protein] which results in increased phosphorylation of MAP2 protein (PMID 15893642)
- Ammonia inhibits the reaction [azetidine-2,4-dicarboxylic acid results in increased phosphorylation of MAP2 protein] (PMID 15893642)
